Pathway figure: BMP Family and Signaling Pathways
Paper: Bone Morphogenetic Protein (BMP) signaling in development and human diseases. Richard N. Wang, et al. Genes Dis. 2014 Sep;1(1):87-105. PMC4232216, F1
Possible Homo sapiens genes, matched automatically to the figure's text: GDF7, GDF6, BMP10, BMP2, BMP4, BMP5, BMP7, BMP6, SMAD5, SMAD1, BMP3, BMP1, GDF11, BMP15, SMAD4, SMAD6, SMAD7

Caption: BMP Family and Signaling Pathways. (A) Phylogenetic analysis of the human BMP family members. The human BMP full-length precursor protein sequences and coding region sequences were analyzed using Phylogeny.fr. The branch length is proportional to the number of substitutions per site. (a) Phylogenetic analysis was performed using the amino acid sequence of human BMPs. (b) Phylogenetic analysis was carried out using the coding region of human BMPs. (B) BMPs signal via the canonical, Smad-dependent pathway or various non-canonical pathways. In the canonical pathway, BMPs initiate the signal transduction cascade by binding to type I or type II serine/threonine kinase receptors and forming a heterotetrameric complex. The constitutively active type II receptor then transphosphorylates the type I receptor, and the type I receptor phosphorylates the R-Smads (Smad1/5/8). Phosphorylated Smad1/5/8 associates with the co-Smad (Smad4), and the complex translocates to the nucleus where it further associates with coactivators or corepressors to regulate gene expression. Various non-canonical pathways, including the MAPK cascade, can also lead to regulation of gene expression. BMP signaling is modulated extracellularly (e.g., Noggin), intracellularly (e.g., FKBP12, microRNAs, phosphatases, and I-Smads), and by co-receptors in the plasma membrane (e.g., Endoglin).
